Reaction: (25S)-3-oxocholest-4-en-26-ol (MNXM145957) = androst-4-ene-3,17-dione (MNXM730402)
Not balanced or not checked.

The same reaction in each source database:
- ModelSEED: 26-Hydroxycholest-4-en-3-one = Androstenedione

Names: R09919

Source identifiers: ModelSEED rxn16757
MetaNetX MNXR173866
